Data on one enzyme class from the literature (BRENDA) (part 16 of 19)

Molecular weight:
- 120000 Da (x * 120000, SDS-PAGE); Homo sapiens [Swartz 2014]
- 120000-140000 Da (P-glycoprotein); Homo sapiens [Bellamy 1996]
- 144000 Da (gel filtration); Homo sapiens [Taylor 2017]
- 15000 Da (x * 15000, SDS-PAGE); Helicoverpa armigera [Aurade 2010]
- 150000 Da (x * 150000, SDS-PAGE); Helicoverpa armigera [Aurade 2006]
- 158900 Da (x * 158900, protein AtrA, calculation from nucleotide sequence); Aspergillus nidulans [del Sorbo 1997]
- 160000 Da (x * 160000, recombinant MRP1 and MRP3, SDS-PAGE); Homo sapiens [Bodo 2003]
- 160000 Da (x * 160000, recombinant MRP1, domain structure, SDS-PAGE); Homo sapiens [Kern 2004]
- 160000 Da (x * 160000, recombinant, underglycosylated form of MRP1, SDS-PAGE); Homo sapiens [Szentpetery 2004]
- 16990 Da (x * 16990, calculated from amino acid sequence); Candida albicans [Prasad 2015]
- 170000 Da; Homo sapiens [Fong 2008]
- 190000 Da (1 * 190000, MRP from lung cancer cell line, calculation from nucleotide sequence); Homo sapiens [Cole 1998, Bellamy 1996]
- 190000 Da (x * 190000, MRP1, SDS-PAGE); Homo sapiens [Ebert 2012]
- 250000 Da (ABCG2-5D3(Fab) complex, gel filtration); Homo sapiens [Taylor 2017]
- 290000 Da (PAGE); Homo sapiens [Dezi 2010]
- 63000 Da (1 * 63000 + 1 * 74000, YdaG +YdbA, a stable heterodimer, SDS-PAGE); Lactococcus lactis [Lubelski 2004]
- 64613 Da (x * 64613, calculation from nucleotide sequence); Lactococcus lactis [Van Veen 1996]
- 72000 Da (4 * 72000, SDS-PAGE); Homo sapiens [Dezi 2010]
- 74000 Da (1 * 63000 + 1 * 74000, YdaG +YdbA, a stable heterodimer, SDS-PAGE); Lactococcus lactis [Lubelski 2004]

pH optimum:
- 5.5-7.4 (assay at pH 5.5 or pH 7.4); Homo sapiens [Lagas 2009]
- 6.8 (assay at); Homo sapiens [Ali 2009]
- 7 (assay at); Homo sapiens, Drosophila melanogaster [Bodo 2003, Szeri 2009]
- 7-7.5 (wild-type and all mutants tested); Plasmodium falciparum [Lekostaj 2008]
- 7.4; Helicoverpa armigera [Aurade 2010]
- 7.4 (assay at); Homo sapiens, Lactococcus lactis, Mus musculus [Omote 2002, Lubelski 2004, Crowley 2009, Dong 2009, Wesolowska 2009, Gannon 2009, van de Wetering 2009, Kodan 2009, Loo 2017]
- 7.4 (assay at, ATPase activity); Lactococcus lactis [Reuter 2003]
- 7.4-7.5 (assay at); Cricetulus griseus, Homo sapiens [Al-Shawi 2003]
- 7.4-8.1 (assay at, dependent on the solubility of participating components of the reconstituting proteoliposomes); Cricetulus griseus [Eckford 2008]
- 7.5 (assay at); Cricetulus griseus, Homo sapiens, Candida albicans [Qu 2002, Garrigues 2002, Puri 2009, Conseil 2009]
- 8 (assay at); Bacillus subtilis [Steinfels 2002, Orelle 2003, Orelle 2008]

Temperature optimum:
- 20 °C (ATP and substrate binding affinity assays at); Cricetulus griseus [Eckford 2008]
- 20 °C (assay at); Homo sapiens [Loo 2017]
- 23 °C (assay at, ATP-stimulated LTC4 uptake of inside-out vesicles); Homo sapiens [Szentpetery 2004]
- 23-37 °C (assay at 23°C or at 37°C dependent on the substrate); Homo sapiens [Grant 2008]
- 24 °C (assay at, ATPase activity); Bacillus subtilis [Steinfels 2002]
- 25 °C (assay at, Hoechst 33342 transport); Bacillus subtilis [Steinfels 2002]
- 25 °C (assay at, drug transport); Bacillus subtilis [Steinfels 2004]
- 30 °C (assay at); Lactococcus lactis, Candida albicans [Lubelski 2004, Puri 2009]
- 30 °C (assay at, ATPase activity); Lactococcus lactis [Reuter 2003]
- 30-40 °C; Helicoverpa armigera [Aurade 2010]
- 35-37 °C (assay at); Cricetulus griseus, Homo sapiens [Al-Shawi 2003]
- 37 assay at; Homo sapiens, Macaca fascicularis [Yasunaga 2008]
- 37 °C (ATPase assay at); Cricetulus griseus [Eckford 2008]
- 37 °C (assay at); Cricetulus griseus, Homo sapiens, Bacillus subtilis, Drosophila melanogaster, Mus musculus [Qu 2002, Omote 2002, Orelle 2003, Garrigues 2002, Bodo 2003, Molnar 2009, Orelle 2008, Crowley 2009, Szeri 2009, Hopper-Borge 2009, Dong 2009, Wesolowska 2009, Lagas 2009, Nabekura 2008b, Gannon 2009, Conseil 2009, van de Wetering 2009, Kodan 2009, Ali 2009]
- 37 °C (assay at, ATPase activity); Bacillus subtilis [Steinfels 2004]
- 37 °C (assay at, N-ethylmaleimide S-glutathione-stimulated ATPase activity); Homo sapiens [Szentpetery 2004]

Temperature range:
- pattern of temperature dependence of the rate of tetramethylrosamine transport by Pgp, the transport rate is relatively high in the rigid gel phase, reaches a maximum at the melting temperature of the bilayer, and then decreases in the fluid liquid crystalline phase; Cricetulus griseus [Lu 2001]

pI:
- 8.2 (isoelectric focusing); Clonorchis sinensis [Dai 2017b]

pH stability:
- 6.5 (optimal pH for stabilizing the recombinant enzyme protein during purification is pH 6.5. hMDR1 remains monodispersed at a pH range of pH 5.5-pH 7.5. In contrast, at a lower pH such as pH 4.5, the protein is precipitated); Homo sapiens [Kodan 2009]

Thermal stability:
- no effect of trypsin cleavage on the thermostability of P-gp; Homo sapiens [Sato 2009]
- 10-37 °C (the specific ATPase activity is completely diminished after 2 h at 37°C, but 75% of the ATPase activity remains after 24 h at 10°C); Homo sapiens [Kodan 2009]
- 40 °C (20 min, about 30% loss of activity); Homo sapiens [Sato 2009]
- 42.5 °C (melting temperature); Mus musculus [Esser 2017]
- 45 °C (5 min, about 40% loss of activity); Homo sapiens [Sato 2009]
- 50 °C (5 min, 5 min, about 90% of activity); Homo sapiens [Sato 2009]

Stability:
- cholesterol hemisuccinate alters the thermal unfolding of the enzyme and greatly stabilizes its basal ATPase activity; Homo sapiens [Clay 2015]

Storage:
- -70°C, 6 months, cysteine-free mutant shows the same stability as the wild-type enzyme; Mus musculus [Tombline 2006a]
- most suitable component for maintaining hMDR1 activity is PIPES, rather than citric acid, imidazole, MES, or MOPS. Optimal pH for stabilizing the recombinant enzyme protein during purification is pH 6.5. Addition of CHS preserves 90% of the activity at 25°C after 1 day, whereas little or no activity remains without CHS. The specific ATPase activity is completely diminished after 2 h at 37°C, but 75% of the ATPase activity remains after 24 h at 10°C; Homo sapiens [Kodan 2009]

Crystal structure:
- hanging drop vapor diffusion method, using 100 mM HEPES, pH 7.5, 200 mM NaCl, 25% (w/v) PEG400; Mus musculus [Esser 2017]
- homology modeling with estradiol 17-beta-D-glucuronide, cyclic guanosine monophosphate, methotrextae and folic acid as substrates; Homo sapiens [Wittgen 2012]
- purified bacterial multidrug ABC transporter, X-ray diffraction structure determination and analysis at 3.0 A resolution; Staphylococcus aureus [Dawson 2006]
- sitting drop vapor diffusion method, native protein is crystallized by using 100 mM HEPES pH 6.6-7.2, 200 mM sodium malonate and 19-22% (w/v) PEG 2000-MME, at 4°C. Crystals of selenomethionine-substituted protein are obtained with 100 mM HEPES pH 6.6-7.2, 200 mM ammonium phosphate monobasic and 19-22% PEG 1500 at 4°C; Caenorhabditis elegans [Jin 2012]
- vapor diffusion method, using 25% (w/v) PEG 2000 MME buffered with 0.1 M Tris-HCl pH 7.0; Homo sapiens [Esser 2016]

Cloning:
- CDR1, overexpression in Saccharomyces cerevisiae AD1-8u-; Candida albicans [Jha 2004]
- co-expression of isoforms ABCG5 and ABCG8 in insect cells; Homo sapiens [Mueller 2006]
- determination tissue and developmental expression patterns of genes Mdr1a, Mdr1b, and Mdr2, overview; Mus musculus [Cui 2009]
- enzyme expression in MDCK II cells; Homo sapiens [Lagas 2009]
- expressed in Escherichia coli; Streptococcus pneumoniae [Boncoeur 2012]
- expressed in Escherichia coli BL21[DE3]pLysS cells; Clonorchis sinensis [Dai 2017a, Dai 2017b]
- expressed in Escherichia coli C41(DE3) cells; Streptococcus pneumoniae [Orelle 2018]
- expressed in Escherichia coli DH5alpha cells; Candida albicans, Saccharomyces cerevisiae [Prasad 2012, Tsujimoto 2015]
- expressed in Escherichia coli HMS174(DELTADE3) cells; Streptomyces peucetius [Rahman 2018]
- expressed in Escherichia coli LE39 cells; Streptomyces peucetius [Li 2014]
- expressed in HEK293-EBNA cells; Homo sapiens [Jackson 2018]
- expressed in High Five insect cells; Homo sapiens [Murakami 2017]
- expressed in High Five insect cells and HEK-293T cells; Homo sapiens [Zolnerciks 2014]
- expressed in High-five insect cells; Homo sapiens [Esser 2016]
- expressed in Lactococcus lactis strain NZ9000; Enterococcus faecalis [Huerlimann 2016]
- expressed in Pichia pastoris; Mus musculus [Esser 2017]
- expressed in Saccharomyces cerevisiae ADDELTA cells; Cyberlindnera jadinii [Watanasrisin 2016]
- expressed in Saccharomyces cerevisiae JPY201 cells; Homo sapiens [Swartz 2014]
- expressed in Sf9 insect cells; Homo sapiens, Bos taurus [Horsey 2016, Johnson 2017, Johnson 2018]
- expression in Escherichia coli; Lactococcus lactis [Van Veen 1996]
- expression in HEK-293 cell; Homo sapiens [Loo 2012]
- expression in HEK-293 cell, using baculoviral system; Homo sapiens [Wittgen 2012]
- expression in High Five insect cells; Homo sapiens [Ohnuma 2011]
- expression in insect cell; Homo sapiens [Heikkinen 2008, Sauna 2006]
- expression in insect cells; Homo sapiens [Kimura 2007]
- expression in KB-3-1 cell, KB-V-1 and MCF-7 cell; Homo sapiens [Limtrakul 2007]
- expression in MDCK cell; Homo sapiens, Mus musculus [Chang 2006, Feng 2008]
- expression in minicells of Escherichia coli, the bcrA bcrB and bcrC genes also confer resistance upon Escherichia coli; Bacillus licheniformis [Podlesek 1995]
- expression in mouse embryo fibroblast; Homo sapiens [Nervi 2010]
- expression in Pichia pastoris; Mus musculus [Tombline 2006a, Tombline 2006b, Tombline 2008, Carrier 2007]
- expression in Saccharomyces cerevisiae; Homo sapiens [Omote 2002]
- expression in Sf9 cell; Homo sapiens [Shirasaka 2006]
- expression in Sf9 cells; Homo sapiens [Namanja 2009]
- expression in Xenopus laevis oocytes; Homo sapiens [Jutabha 2010]
- expression in Xenopus oocytes; Mus musculus, Homo sapiens [Bellamy 1996]
- expression of gene MDR1 in MDCK II cells, expression of His10-tagged P-gp in BHK cells; Homo sapiens [Gannon 2009]
- expression of His-tagged ABCB1 in Trichoplusia ni high-five cells using the baculovirus expression system; Homo sapiens [Crowley 2009]
- expression of His6-ABCG2 in Sf9 insect cells and in human Flp-In-293/ABCG2 cells; Homo sapiens [Dezi 2010]
- expression of P-glycoprotein or MRP1 in membranes from Trichoplusia ni High Five cells using the baculovirus transfection system, overexpression of P-glycoprotein in human carcinoma KB-C2 cells, overexpression of MRP1 in human KB/MRP cells; Homo sapiens [Nabekura 2008b]
- expression of the enzyme in L5178Y mouse T lymphoma parent cell line using the pHa MDR1/A retrovirus; Homo sapiens [Wesolowska 2009]
- expression of wild-type an dmutant enzymes in HEK-293 cells; Homo sapiens [Conseil 2009]
- expression of wild-type an dmutant N-terminal nucleotide binding domains in Escherichia coli strain BL21(DE3); Candida albicans [Rai 2008]
- expression of wild-type and mutant enzymes in HEK-293 cell membranes; Homo sapiens [Letourneau 2008]
- gene ABCB1 maps to chromosome 7q21.1, expression of MDR1 in L5178 mouse T-cell lymphoma cells; Homo sapiens [Molnar 2009]
- gene cdr1, overexpression in Saccharaomyces cerevisiae; Candida albicans, [Candida] glabrata [Kolaczkowski 2010]
- gene dMRP/CG6214, expression in Spodoptera frugiperda Sf9 cells; Drosophila melanogaster [Szeri 2009]
- gene MDR1, expression of wild-type and mutant MDR1571A enzymes in HEK-293 cells. MDR1 571 genotypes in leukemia patients, overview; Homo sapiens [Yang 2008]
- gene Mdr2, quantitative expression analysis in the intestine, overview; Rattus norvegicus [Arias 2009]
- gene MRP4, located on chromosome 13q32.1; Homo sapiens [Russel 2008]
- gene products are atrA and atrB; Aspergillus nidulans [del Sorbo 1997]
- gene Sav1866, sequence analysis and comparison with other ABC transporters; Staphylococcus aureus [Dawson 2006]
- lmrA gene, expression in Escherichia coli WD2; Lactococcus lactis [Reuter 2003]
- MDR1; Homo sapiens [Wang 2001]
- MDR1 gene expression in Sf9 cells, pgp1 gene overexpression in DC-3F/ADX cells; Homo sapiens [Garrigues 2002]
- MDR1 gene, expression in Saccharomyces cerevisiae; Homo sapiens [Al-Shawi 2003]
- MDR1, large-scale expression of His10-tagged human MDR1 using a baculovirus/insect expressSF+ cell system; Homo sapiens [Kodan 2009]
- MRP1 and MRP3, expression in Sf9 cells; Homo sapiens [Bodo 2003]
- MRP1, expression in Sf9 cells; Homo sapiens [Kern 2004]
- MRP1/ABCC1, DNA and amino acid sequence determination and analysis; Homo sapiens [Koehn 2008]
- MRP2, DNA and amino acid sequence determination and analysis, expression of MRP2 in Spodoptera frugiperda Sf9 cells; Macaca fascicularis [Yasunaga 2008]
- MRP7 expression in HEK-293 cells, ectopic expression of MRP7 in mouse embryonic fibroblast deficient in P-glycoprotein and MRP1; Homo sapiens [Hopper-Borge 2009]
- native protein is expressed in Pichia pastoris strain SMD1163 and Sf9 insect cells, while selenomethionine-labeled protein is expressed in Hi5 cells; Caenorhabditis elegans [Jin 2012]
- ORF1 and ORF2 are simultaneously required for an efficient induction of the multidrug resistance phenotype; Streptomyces rochei [Fernandez-Moreno 1998]
- overexpression in Hep-G2 cell; Homo sapiens [Wan 2006]
- overexpression of both isoforms ABCB1 and ABCC1 in KB-C2 and KB/MRP cells; Homo sapiens [Nabekura 2008a]
- overexpression of Cdr1p as a GFP-tagged protein in plasma membrane of Saccharomyces cerevisiae; Candida albicans [Puri 2009]

Enzyme: EC 7.6.2.2: ABC-type xenobiotic transporter.

References:
[Cole 1998] Cole, S.P.C.; Deeley, R.G. Multidrug resistance mediated by the ATP-binding cassette transporter protein MRP (1998), Bioessays, 20, 931-940.
[Podlesek 1995] Podlesek, Z.; Comino, A.; Herzog-Velikonja, B.; Zgur-Bertok, D.; Komel, R.; Grabnar, M. Bacillus licheniformis bacitracin-resistance ABC transporter: relationship to mammalian multidrug resistance (1995), Mol. Microbiol., 16, 969-976.
[Bellamy 1996] Bellamy, W.T. P-glycoproteins and multidrug resistance (1996), Annu. Rev. Pharmacol. Toxicol., 36, 161-183.
[del Sorbo 1997] del Sorbo, G.; Andrade, A.C.; van Nistelrooy, J.G.M. Multidrug resistance in Aspergillus nidulans involves novel ATP-binding cassette transporters (1997), Mol. Gen. Genet., 254, 417-426.
[Van Veen 1996] Van Veen, H.W.; Venema, K.; Bolhuis, H.; Oussenko, I.; Kok, J.; Poolman, B.; Driessen, A.J.M.; Konings, W.N. Multidrug resistance mediated by a bacterial homolog of the human multidrug transporter MDR1 (1996), Proc. Natl. Acad. Sci. USA, 93, 10668-10672.
[Fernandez-Moreno 1998] Fernandez-Moreno, M.A.; Carbo, L.; Cuesta, T.; Vallin, C.; Malpartida, F. A silent ABC transporter isolated from Streptomyces rochei F20 induces multidrug resistance (1998), J. Bacteriol., 180, 4017-4023.
[Szentpetery 2004] Szentpetery, Z.; Sarkadi, B.; Bakos, E.; Varadi, A. Functional studies on the MRP1 multidrug transporter: characterization of ABC-signature mutant variants (2004), Anticancer Res., 24, 449-456.
[Kern 2004] Kern, A.; Szentpetery, Z.; Liliom, K.; Bakos, E.; Sarkadi, B.; Varadi, A. Nucleotides and transported substrates modulate different steps of the ATPase catalytic cycle of MRP1 multidrug transporter (2004), Biochem. J., 380, 549-560.
[Qu 2002] Qu, Q.; Sharom, F.J. Proximity of bound Hoechst 33342 to the ATPase catalytic sites places the drug binding site of P-glycoprotein within the cytoplasmic membrane leaflet (2002), Biochemistry, 41, 4744-4752.
[Steinfels 2004] Steinfels, E.; Orelle, C.; Fantino, J.R.; Dalmas, O.; Rigaud, J.L.; Denizot, F.; Di Pietro, A.; Jault, J.M. Characterization of YvcC (BmrA), a multidrug ABC transporter constitutively expressed in Bacillus subtilis (2004), Biochemistry, 43, 7491-7502.
[Steinfels 2002] Steinfels, E.; Orelle, C.; Dalmas, O.; Penin, F.; Miroux, B.; Di Pietro, A.; Jault, J.M. Highly efficient over-production in E. coli of YvcC, a multidrug-like ATP-binding cassette transporter from Bacillus subtilis (2002), Biochim. Biophys. Acta, 1565, 1-5.
[Wang 2001] Wang, E.J.; Casciano, C.N.; Clement, R.P.; Johnson, W.W. Evaluation of the interaction of loratadine and desloratadine with P-glycoprotein (2001), Drug Metab. Dispos., 29, 1080-1083.
[Lu 2001] Lu, P.; Liu, R.; Sharom, F.J. Drug transport by reconstituted P-glycoprotein in proteoliposomes. Effect of substrates and modulators, and dependence on bilayer phase state (2001), Eur. J. Biochem., 268, 1687-1697.
[Jha 2004] Jha, S.; Dabas, N.; Karnani, N.; Saini, P.; Prasad, R. ABC multidrug transporter Cdr1p of Candida albicans has divergent nucleotide-binding domains which display functional asymmetry (2004), FEMS Yeast Res., 5, 63-72.
[Omote 2002] Omote, H.; Al-Shawi, M.K. A novel electron paramagnetic resonance approach to determine the mechanism of drug transport by P-glycoprotein (2002), J. Biol. Chem., 277, 45688-45694.
[Reuter 2003] Reuter, G.; Janvilisri, T.; Venter, H.; Shahi, S.; Balakrishnan, L.; van Veen, H.W. The ATP binding cassette multidrug transporter LmrA and lipid transporter MsbA have overlapping substrate specificities (2003), J. Biol. Chem., 278, 35193-35198.
[Orelle 2003] Orelle, C.; Dalmas, O.; Gros, P.; Di Pietro, A.; Jault, J.M. The conserved glutamate residue adjacent to the Walker-B motif is the catalytic base for ATP hydrolysis in the ATP-binding cassette transporter BmrA (2003), J. Biol. Chem., 278, 47002-47008.
[Al-Shawi 2003] Al-Shawi, M.K.; Polar, M.K.; Omote, H.; Figler, R.A. Transition state analysis of the coupling of drug transport to ATP hydrolysis by P-glycoprotein (2003), J. Biol. Chem., 278, 52629-52640.
[Lubelski 2004] Lubelski, J.; Mazurkiewicz, P.; van Merkerk, R.; Konings, W.N.; Driessen, A.J.M. ydaG and ydbA of Lactococcus lactis encode a heterodimeric ATP-binding cassette-type multidrug transporter (2004), J. Biol. Chem., 279, 34449-34455.
[Garrigues 2002] Garrigues, A.; Escargueil, A.E.; Orlowski, S. The multidrug transporter, P-glycoprotein, actively mediates cholesterol redistribution in the cell membrane (2002), Proc. Natl. Acad. Sci. USA, 99, 10347-10352.
[Bodo 2003] Bodo, A.; Bakos, E.; Szeri, F.; Varadi, A.; Sarkadi, B. The role of multidrug transporters in drug availability, metabolism and toxicity (2003), Toxicol. Lett., 140-141, 133-143.
[Tombline 2006a] Tombline, G.; Urbatsch, I.L.; Virk, N.; Muharemagic, A.; White, L.B.; Senior, A.E. Expression, purification, and characterization of cysteine-free mouse P-glycoprotein (2006), Arch. Biochem. Biophys., 445, 124-128.
[Nabekura 2008a] Nabekura, T.; Yamaki, T.; Ueno, K.; Kitagawa, S. Effects of plant sterols on human multidrug transporters ABCB1 and ABCC1 (2008), Biochem. Biophys. Res. Commun., 369, 363-368.
[Aurade 2006] Aurade, R.; Jayalakshmi, S.K.; Sreeramulu, K. Stimulatory effect of insecticides on partially purified P-glycoprotein ATPase from the resistant pest Helicoverpa armigera (2006), Biochem. Cell Biol., 84, 1045-1050.
[Kimura 2007] Kimura, Y.; Kioka, N.; Kato, H.; Matsuo, M.; Ueda, K. Modulation of drug-stimulated ATPase activity of human MDR1/P-glycoprotein by cholesterol (2007), Biochem. J., 401, 597-605.
[Wan 2006] Wan, C.K.; Zhu, G.Y.; Shen, X.L.; Chattopadhyay, A.; Dey, S.; Fong, W.F. Gomisin A alters substrate interaction and reverses P-glycoprotein-mediated multidrug resistance in HepG2-DR cells (2006), Biochem. Pharmacol., 72, 824-837.
[Tombline 2006b] Tombline, G.; Donnelly, D.J.; Holt, J.J.; You, Y.; Ye, M.; Gannon, M.K.; Nygren, C.L.; Detty, M.R. Stimulation of P-glycoprotein ATPase by analogues of tetramethylrosamine: coupling of drug binding at the "R" site to the ATP hydrolysis transition state (2006), Biochemistry, 45, 8034-8047.
[Tombline 2008] Tombline, G.; Holt, J.J.; Gannon, M.K.; Donnelly, D.J.; Wetzel, B.; Sawada, G.A.; Raub, T.J.; Detty, M.R. ATP occlusion by P-glycoprotein as a surrogate measure for drug coupling (2008), Biochemistry, 47, 3294-3307.
[Shirasaka 2006] Shirasaka, Y.; Onishi, Y.; Sakurai, A.; Nakagawa, H.; Ishikawa, T.; Yamashita, S. Evaluation of human P-glycoprotein (MDR1/ABCB1) ATPase activity assay method by comparing with in vitro transport measurements: Michaelis-Menten kinetic analysis to estimate the affinity of P-glycoprotein to drugs (2006), Biol. Pharm. Bull., 29, 2465-2471.
[Chang 2006] Chang, C.; Bahadduri, P.M.; Polli, J.E.; Swaan, P.W.; Ekins, S. Rapid identification of P-glycoprotein substrates and inhibitors (2006), Drug Metab. Dispos., 34, 1976-1984.
[Feng 2008] Feng, B.; Mills, J.B.; Davidson, R.E.; Mireles, R.J.; Janiszewski, J.S.; Troutman, M.D.; de Morais, S.M. In vitro P-glycoprotein assays to predict the in vivo interactions of P-glycoprotein with drugs in the central nervous system (2008), Drug Metab. Dispos., 36, 268-275.
[Mueller 2006] Mueller, M.; Klein, I.; Kopacsi, S.; Remaley, A.T.; Rajnavoelgyi, E.; Sarkadi, B.; Varadi, A. Co-expression of human ABCG5 and ABCG8 in insect cells generates an androstane stimulated membrane ATPase activity (2006), FEBS Lett., 580, 6139-6144.
[Carrier 2007] Carrier, I.; Urbatsch, I.L.; Senior, A.E.; Gros, P. Mutational analysis of conserved aromatic residues in the A-loop of the ABC transporter ABCB1A (mouse Mdr3) (2007), FEBS Lett., 581, 301-308.
[Heikkinen 2008] Heikkinen, A.T.; Moenkkoenen, J. Protein concentration and pH affect the apparent P-glycoprotein-ATPase activation kinetics (2008), Int. J. Pharm., 346, 169-172.
[Sauna 2006] Sauna, Z.E.; Nandigama, K.; Ambudkar, S.V. Exploiting reaction intermediates of the ATPase reaction to elucidate the mechanism of transport by P-glycoprotein (ABCB1) (2006), J. Biol. Chem., 281, 26501-26511.
[Lekostaj 2008] Lekostaj, J.K.; Amoah, L.E.; Roepe, P.D. A single S1034C mutation confers altered drug sensitivity to PfMDR1 ATPase activity that is characteristic of the 7G8 isoform (2008), Mol. Biochem. Parasitol., 157, 107-111.
[Limtrakul 2007] Limtrakul, P.; Chearwae, W.; Shukla, S.; Phisalphong, C.; Ambudkar, S.V. Modulation of function of three ABC drug transporters, P-glycoprotein (ABCB1), mitoxantrone resistance protein (ABCG2) and multidrug resistance protein 1 (ABCC1) by tetrahydrocurcumin, a major metabolite of curcumin (2007), Mol. Cell. Biochem., 296, 85-95.
[Molnar 2009] Molnar, J.; Kars, M.D.; Guenduez, U.; Engi, H.; Schumacher, U.; Van Damme, E.J.; Peumans, W.J.; Makovitzky, J.; Gyemant, N.; Molnar, P. Interaction of tomato lectin with ABC transporter in cancer cells: Glycosylation confers functional conformation of P-gp (2009), Acta Histochem., 111, 329-333.
[Letourneau 2008] Letourneau, I.J.; Nakajima, A.; Deeley, R.G.; Cole, S.P. Role of proline 1150 in functional interactions between the membrane spanning domains and nucleotide binding domains of the MRP1 (ABCC1) transporter (2008), Biochem. Pharmacol., 75, 1659-1669.
[Eckford 2008] Eckford, P.D.; Sharom, F.J. Interaction of the P-glycoprotein multidrug efflux pump with cholesterol: effects on ATPase activity, drug binding and transport (2008), Biochemistry, 47, 13686-13698.
[Orelle 2008] Orelle, C.; Gubellini, F.; Durand, A.; Marco, S.; Levy, D.; Gros, P.; Di Pietro, A.; Jault, J.M. Conformational change induced by ATP binding in the multidrug ATP-binding cassette transporter BmrA (2008), Biochemistry, 47, 2404-2412.
[Crowley 2009] Crowley, E.; OMara, M.L.; Reynolds, C.; Tieleman, D.P.; Storm, J.; Kerr, I.D.; Callaghan, R. Transmembrane helix 12 modulates progression of the ATP catalytic cycle in ABCB1 (2009), Biochemistry, 48, 6249-6254.
[Rai 2008] Rai, V.; Gaur, M.; Kumar, A.; Shukla, S.; Komath, S.S.; Prasad, R. A novel catalytic mechanism for ATP hydrolysis employed by the N-terminal nucleotide-binding domain of Cdr1p, a multidrug ABC transporter of Candida albicans (2008), Biochim. Biophys. Acta, 1778, 2143-2153.
[Puri 2009] Puri, N.; Gaur, M.; Sharma, M.; Shukla, S.; Ambudkar, S.V.; Prasad, R. The amino acid residues of transmembrane helix 5 of multidrug resistance protein CaCdr1p of Candida albicans are involved in substrate specificity and drug transport (2009), Biochim. Biophys. Acta, 1788, 1752-1761.
[Szeri 2009] Szeri, F.; Ilias, A.; Pomozi, V.; Robinow, S.; Bakos, E.; Varadi, A. The high turnover Drosophila multidrug resistance-associated protein shares the biochemical features of its human orthologues (2009), Biochim. Biophys. Acta, 1788, 402-409.
[Fong 2008] Fong, W.F.; Shen, X.L.; Globisch, C.; Wiese, M.; Chen, G.Y.; Zhu, G.Y.; Yu, Z.L.; Tse, A.K.; Hu, Y.J. Methoxylation of 3,4-aromatic side chains improves P-glycoprotein inhibitory and multidrug resistance reversal activities of 7,8-pyranocoumarin against cancer cells (2008), Bioorg. Med. Chem., 16, 3694-3703.
[Hopper-Borge 2009] Hopper-Borge, E.; Xu, X.; Shen, T.; Shi, Z.; Chen, Z.S.; Kruh, G.D. Human multidrug resistance protein 7 (ABCC10) is a resistance factor for nucleoside analogues and epothilone B (2009), Cancer Res., 69, 178-184.
[Dong 2009] Dong, X.; Mattingly, C.A.; Tseng, M.T.; Cho, M.J.; Liu, Y.; Adams, V.R.; Mumper, R.J. Doxorubicin and paclitaxel-loaded lipid-based nanoparticles overcome multidrug resistance by inhibiting P-glycoprotein and depleting ATP (2009), Cancer Res., 69, 3918-3926.
[Wesolowska 2009] Wesolowska, O.; Hendrich, A.B.; Laniapietrzak, B.; Wisniewski, J.; Molnar, J.; Ocsovszki, I.; Michalak, K. Perturbation of the lipid phase of a membrane is not involved in the modulation of MRP1 transport activity by flavonoids (2009), Cell. Mol. Biol. Lett., 14, 199-221.
[Grant 2008] Grant, C.E.; Gao, M.; DeGorter, M.K.; Cole, S.P.; Deeley, R.G. Structural determinants of substrate specificity differences between human multidrug resistance protein (MRP) 1 (ABCC1) and MRP3 (ABCC3) (2008), Drug Metab. Dispos., 36, 2571-2581.
[Arias 2009] Arias, A.; Villanueva, S.S.; Ruiz, M.L.; Luquita, M.G.; Veggi, L.M.; Pellegrino, J.M.; Vore, M.; Catania, V.A.; Mottino, A.D. Regulation of expression and activity of rat intestinal multidrug resistance-associated protein 2 by cholestatic estrogens (2009), Drug Metab. Dispos., 37, 1277-1285.
[Lagas 2009] Lagas, J.S.; van der Kruijssen, C.M.; van de Wetering, K.; Beijnen, J.H.; Schinkel, A.H. Transport of diclofenac by breast cancer resistance protein (ABCG2) and stimulation of multidrug resistance protein 2 (ABCC2)-mediated drug transport by diclofenac and benzbromarone (2009), Drug Metab. Dispos., 37, 129-136.
[Cui 2009] Cui, Y.J.; Cheng, X.; Weaver, Y.M.; Klaassen, C.D. Tissue distribution, gender-divergent expression, ontogeny, and chemical induction of multidrug resistance transporter genes (Mdr1a, Mdr1b, Mdr2) in mice (2009), Drug Metab. Dispos., 37, 203-210.
[Yasunaga 2008] Yasunaga, M.; Takemura, M.; Fujita, K.; Yabuuchi, H.; Wada, M.; Eur. J. Pharm. Sci. 35, 326-334 (2008) Molecular cloning and functional characterization of cynomolgus monkey multidrug resistance-associated protein 2 (MRP2)
[Nabekura 2008b] Nabekura, T.; Yamaki, T.; Kitagawa, S. Effects of chemopreventive citrus phytochemicals on human P-glycoprotein and multidrug resistance protein 1 (2008), Eur. J. Pharmacol., 600, 45-49.
[Koehn 2008] Koehn, J.; Fountoulakis, M.; Krapfenbauer, K. Multiple drug resistance associated with function of ABC-transporters in diabetes mellitus: molecular mechanism and clinical relevance (2008), Infect. Disord. Drug Targets, 8, 109-118.
[Gannon 2009] Gannon, M.K.; Holt, J.J.; Bennett, S.M.; Wetzel, B.R.; Loo, T.W.; Bartlett, M.C.; Clarke, D.M.; Sawada, G.A.; Higgins, J.W.; Tombline, G.; Raub, T.J.; Detty, M.R. Rhodamine inhibitors of P-glycoprotein: an amide/thioamide switch for ATPase activity (2009), J. Med. Chem., 52, 3328-3341.
[Yang 2008] Yang, Z.; Wu, D.; Bui, T.; Ho, R.J. A novel human multidrug resistance gene MDR1 variant G571A (G191R) modulates cancer drug resistance and efflux transport (2008), J. Pharmacol. Exp. Ther., 327, 474-481.
[Conseil 2009] Conseil, G.; Rothnie, A.J.; Deeley, R.G.; Cole, S.P. Multiple roles of charged amino acids in cytoplasmic loop 7 for expression and function of the multidrug and organic anion transporter MRP1 (ABCC1) (2009), Mol. Pharmacol., 75, 397-406.
[van de Wetering 2009] van de Wetering, K.; Burkon, A.; Feddema, W.; Bot, A.; de Jonge, H.; Somoza, V.; Borst, P. Intestinal breast cancer resistance protein (BCRP)/Bcrp1 and multidrug resistance protein 3 (MRP3)/Mrp3 are involved in the pharmacokinetics of resveratrol (2009), Mol. Pharmacol., 75, 876-885.
[Kolaczkowski 2010] Kolaczkowski, M.; Kolaczkowska, A.; Sroda, K.; Ramalhete, C.; Michalak, K.; Mulhovo, S.; Ferreira, M.J. Substrates and modulators of the multidrug transporter Cdr1p of Candida albicans in antifungal extracts of medicinal plants (2010), Mycoses, 53, 305-310.
[Kodan 2009] Kodan, A.; Shibata, H.; Matsumoto, T.; Terakado, K.; Sakiyama, K.; Matsuo, M.; Ueda, K.; Kato, H. Improved expression and purification of human multidrug resistance protein MDR1 from baculovirus-infected insect cells (2009), Protein Expr. Purif., 66, 7-14.
[Russel 2008] Russel, F.G.; Koenderink, J.B.; Masereeuw, R. Multidrug resistance protein 4 (MRP4/ABCC4): a versatile efflux transporter for drugs and signalling molecules (2008), Trends Pharmacol. Sci., 29, 200-207.
[Ali 2009] Ali, M.M.; Agha, F.G.; El-Sammad, N.M.; Hassan, S.K. Modulation of anticancer drug-induced P-glycoprotein expression by naringin (2009), Z. Naturforsch. C, 64, 109-116.
[Namanja 2009] Namanja, H.A.; Emmert, D.; Pires, M.M.; Hrycyna, C.A.; Chmielewski, J. Inhibition of human P-glycoprotein transport and substrate binding using a galantamine dimer (2009), Biochem. Biophys. Res. Commun., 388, 672-676.
[Aurade 2010] Aurade, R.M.; Jayalakshmi, S.K.; Sreeramulu, K. P-glycoprotein ATPase from the resistant pest, Helicoverpa armigera: purification, characterization and effect of various insecticides on its transport function (2010), Biochim. Biophys. Acta, 1798, 1135-1143.
[Sato 2009] Sato, T.; Kodan, A.; Kimura, Y.; Ueda, K.; Nakatsu, T.; Kato, H. Functional role of the linker region in purified human P-glycoprotein (2009), FEBS J., 276, 3504-3516.
[Jutabha 2010] Jutabha, P.; Wempe, M.F.; Anzai, N.; Otomo, J.; Kadota, T.; Endou, H. Xenopus laevis oocytes expressing human P-glycoprotein: probing trans- and cis-inhibitory effects on [3H]vinblastine and [3H]digoxin efflux (2010), Pharmacol. Res., 61, 76-84.
[Wittgen 2012] Wittgen, H.G.; van den Heuvel, J.J.; Krieger, E.; Schaftenaar, G.; Russel, F.G.; Koenderink, J.B. Phenylalanine 368 of multidrug resistance-associated protein 4 (MRP4/ABCC4) plays a crucial role in substrate-specific transport activity (2012), Biochem. Pharmacol., 84, 366-373.
[Ohnuma 2011] Ohnuma, S.; Chufan, E.; Nandigama, K.; Jenkins, L.M.; Durell, S.R.; Appella, E.; Sauna, Z.E.; Ambudkar, S.V. Inhibition of multidrug resistance-linked P-glycoprotein (ABCB1) function by 5-fluorosulfonylbenzoyl 5-adenosine: evidence for an ATP analogue that interacts with both drug-substrate-and nucleotide-binding sites (2011), Biochemistry, 50, 3724-3735.
[Dezi 2010] Dezi, M.; Fribourg, P.F.; Di Cicco, A.; Arnaud, O.; Marco, S.; Falson, P.; Di Pietro, A.; Levy, D. The multidrug resistance half-transporter ABCG2 is purified as a tetramer upon selective extraction from membranes (2010), Biochim. Biophys. Acta, 1798, 2094-2101.
[Nervi 2010] Nervi, P.; Li-Blatter, X.; Aanismaa, P.; Seelig, A. P-glycoprotein substrate transport assessed by comparing cellular and vesicular ATPase activity (2010), Biochim. Biophys. Acta, 1798, 515-525.
[Loo 2012] Loo, T.W.; Bartlett, M.C.; Detty, M.R.; Clarke, D.M. The ATPase activity of the P-glycoprotein drug pump is highly activated when the N-terminal and central regions of the nucleotide-binding domains are linked closely together (2012), J. Biol. Chem., 287, 26806-26816.
[Prasad 2012] Prasad, R.; Shah, A.; Sanwal, H.; Kapoor, K. Alanine scanning of all cysteines and construction of a functional cysteine-less Cdr1p, a multidrug ABC transporter of Candida albicans (2012), Biochem. Biophys. Res. Commun., 417, 508-513.
[Boncoeur 2012] Boncoeur, E.; Durmort, C.; Bernay, B.; Ebel, C.; Di Guilmi, A.M.; Croize, J.; Vernet, T.; Jault, J.M. PatA and PatB form a functional heterodimeric ABC multidrug efflux transporter responsible for the resistance of Streptococcus pneumoniae to fluoroquinolones (2012), Biochemistry, 51, 7755-7765.
[Tsujimoto 2015] Tsujimoto, Y.; Shimizu, Y.; Otake, K.; Nakamura, T.; Okada, R.; Miyazaki, T.; Watanabe, K. Multidrug resistance transporters Snq2p and Pdr5p mediate caffeine efflux in Saccharomyces cerevisiae (2015), Biosci. Biotechnol. Biochem., 79, 1103-1110.
[Swartz 2014] Swartz, D.J.; Mok, L.; Botta, S.K.; Singh, A.; Altenberg, G.A.; Urbatsch, I.L. Directed evolution of P-glycoprotein cysteines reveals site-specific, non-conservative substitutions that preserve multidrug resistance (2014), Biosci. Rep., 34, e00116.
[Prasad 2015] Prasad, R.; Banerjee, A.; Khandelwal, N.K.; Dhamgaye, S. The ABCs of Candida albicans multidrug transporter Cdr1 (2015), Eukaryot. Cell, 14, 1154-1164.
[Zolnerciks 2014] Zolnerciks, J.K.; Akkaya, B.G.; Snippe, M.; Chiba, P.; Seelig, A.; Linton, K.J. The Q loops of the human multidrug resistance transporter ABCB1 are necessary to couple drug binding to the ATP catalytic cycle (2014), FASEB J., 28, 4335-4346.
[Li 2014] Li, W.; Sharma, M.; Kaur, P. The DrrAB efflux system of Streptomyces peucetius is a multidrug transporter of broad substrate specificity (2014), J. Biol. Chem., 289, 12633-12646.
[Ebert 2012] Ebert, S.P.; Wetzel, B.; Myette, R.L.; Conseil, G.; Cole, S.P.; Sawada, G.A.; Loo, T.W.; Bartlett, M.C.; Clarke, D.M.; Detty, M.R. Chalcogenopyrylium compounds as modulators of the ATP-binding cassette transporters P-glycoprotein (P-gp/ABCB1) and multidrug resistance protein 1 (MRP1/ABCC1) (2012), J. Med. Chem., 55, 4683-4699.
[Jin 2012] Jin, M.S.; Oldham, M.L.; Zhang, Q.; Chen, J. Crystal structure of the multidrug transporter P-glycoprotein from Caenorhabditis elegans (2012), Nature, 490, 566-569.
[Esser 2016] Esser, L.; Shukla, S.; Zhou, F.; Ambudkar, S.V.; Xia, D. Crystal structure of the antigen-binding fragment of a monoclonal antibody specific for the multidrug-resistance-linked ABC transporter human P-glycoprotein (2016), Acta Crystallogr. Sect. F, 72, 636-641 .
[Huerlimann 2016] Huerlimann, L.M.; Corradi, V.; Hohl, M.; Bloemberg, G.V.; Tieleman, D.P.; Seeger, M.A. The heterodimeric ABC transporter EfrCD mediates multidrug efflux in Enterococcus faecalis (2016), Antimicrob. Agents Chemother., 60, 5400-5411 .
[Rahman 2018] Rahman, S.J.; Kaur, P. Conformational changes in a multidrug resistance ABC transporter DrrAB Fluorescence-based approaches to study substrate binding (2018), Arch. Biochem. Biophys., 658, 31-45 .
[Horsey 2016] Horsey, A.J.; Cox, M.H.; Sarwat, S.; Kerr, I.D. The multidrug transporter ABCG2 still more questions than answers (2016), Biochem. Soc. Trans., 44, 824-830 .
[Clay 2015] Clay, A.T.; Lu, P.; Sharom, F.J. Interaction of the P-glycoprotein multidrug transporter with sterols (2015), Biochemistry, 54, 6586-6597 .
[Johnson 2017] Johnson, Z.L.; Chen, J. Structural basis of substrate recognition by the multidrug resistance protein MRP1 (2017), Cell, 168, 1075-1085 .
[Johnson 2018] Johnson, Z.L.; Chen, J. ATP binding enables substrate release from multidrug resistance protein 1 (2018), Cell, 172, 81-89 .
[Murakami 2017] Murakami, M.; Ohnuma, S.; Fukuda, M.; Chufan, E.E.; Kudoh, K.; Kanehara, K.; Sugisawa, N.; Ishida, M.; Naitoh, T.; Shibata, H.; Iwabuchi, Y.; Ambudkar, S.V.; Unno, M. Synthetic analogs of curcumin modulate the function of multidrug resistance-linked ATP-binding cassette transporter ABCG2 (2017), Drug Metab. Dispos., 45, 1166-1177 .
[Watanasrisin 2016] Watanasrisin, W.; Iwatani, S.; Oura, T.; Tomita, Y.; Ikushima, S.; Chindamporn, A.; Niimi, M.; Niimi, K.; Lamping, E.; Cannon, R.D.; Kajiwara, S. Identification and characterization of Candida utilis multidrug efflux transporter CuCdr1p (2016), FEMS Yeast Res., 16, pii: fow042 .
[Esser 2017] Esser, L.; Zhou, F.; Pluchino, K.M.; Shiloach, J.; Ma, J.; Tang, W.K.; Gutierrez, C.; Zhang, A.; Shukla, S.; Madigan, J.P.; Zhou, T.; Kwong, P.D.; Ambudkar, S.V.; Gottesman, M.M.; Xia, D. Structures of the multidrug transporter P-glycoprotein reveal asymmetric ATP binding and the mechanism of polyspecificity (2017), J. Biol. Chem., 292, 446-461 .
[Jackson 2018] Jackson, S.M.; Manolaridis, I.; Kowal, J.; Zechner, M.; Taylor, N.M.I.; Bause, M.; Bauer, S.; Bartholomaeus, R.; Bernhardt, G.; Koenig, B.; Buschauer, A.; Stahlberg, H.; Altmann, K.H.; Locher, K.P. Structural basis of small-molecule inhibition of human multidrug transporter ABCG2 (2018), Nat. Struct. Mol. Biol., 25, 333-340 .
[Taylor 2017] Taylor, N.M.I.; Manolaridis, I.; Jackson, S.M.; Kowal, J.; Stahlberg, H.; Locher, K.P. Structure of the human multidrug transporter ABCG2 (2017), Nature, 546, 504-509 .
[Dai 2017a] Dai, F.; Yoo, W.G.; Lee, J.Y.; Lu, Y.; Pak, J.H.; Sohn, W.M.; Hong, S.J. Multidrug resistance-associated protein 4 is a bile transporter of Clonorchis sinensis simulated by in silico docking (2017), Parasit. Vectors, 10, 578 .
[Dai 2017b] Dai, F.; Yoo, W.G.; Lee, J.Y.; Lu, Y.; Pak, J.H.; Sohn, W.M.; Hong, S.J. Molecular and structural characteristics of multidrug resistance-associated protein 7 in Chinese liver fluke Clonorchis sinensis (2017), Parasitol. Res., 116, 953-962 .
[Orelle 2018] Orelle, C.; Durmort, C.; Mathieu, K.; Duchene, B.; Aros, S.; Fenaille, F.; Andre, F.; Junot, C.; Vernet, T.; Jault, J.M. A multidrug ABC transporter with a taste for GTP (2018), Sci. Rep., 8, 2309 .
[Dawson 2006] Dawson, R.J.; Locher, K.P. Structure of a bacterial multidrug ABC transporter (2006), Nature, 443, 180-185 .
[Loo 2017] Loo, T.W.; Clarke, D.M. Thiol-reactive drug substrates of human P-glycoprotein label the same sites to activate ATPase activity in membranes or dodecyl maltoside detergent micelles (2017), Biochem. Biophys. Res. Commun., 488, 573-577 .